MNXR186361: reaction in the MetaNetX namespace

Reaction: NADH + a (2E)-enoylpimeloyl-[acp] methyl ester = Pimelyl-[acyl-carrier protein] methyl ester + NAD(+)
Not balanced or not checked.
Compounds:
- NADH (MNXM10; chebi:57945), C21H27N7O14P2, charge -2, SMILES NC(=O)C1=CN([C@@H]2O[C@H](COP(=O)([O-])OP(=O)([O-])OC[C@H]3O[C@@H](N4C=NC5=C4N=CN=C5N)[C@H](O)[C@@H]3O)[C@@H](O)[C@H]2O)C=CC1
- a (2E)-enoylpimeloyl-[acp] methyl ester (MNXM727024; metacycM:Enoylpimeloyl-ACP-methyl-esters), C22H35N3O11PS*2, charge -1, SMILES [*]N[C@@H](COP(=O)([O-])OCC(C)(C)[C@@H](O)C(=O)NCCC(=O)NCCSC(=O)/C=C/CCCC(=O)OC)C([*])=O
- Pimelyl-[acyl-carrier protein] methyl ester (MNXM727684; seedM:cpd21088)
- NAD(+) (MNXM8; chebi:57540), C21H26N7O14P2, charge -1, SMILES NC(=O)C1=CC=C[N+]([C@@H]2O[C@H](COP(=O)([O-])OP(=O)([O-])OC[C@H]3O[C@@H](N4C=NC5=C4N=CN=C5N)[C@H](O)[C@@H]3O)[C@@H](O)[C@H]2O)=C1

The same reaction in each source database:
- ModelSEED rxn45550: NAD + Pimelyl-[acyl-carrier protein] methyl ester = NADH + H+ + Enoylpimeloyl-ACP-methyl-esters
